Foxn1 (MGI:MGI:102949)
GO-CAM causal activity model. Organism: Mus musculus.

Annotated activities:
- Foxn1 acts causally upstream of or within lymphocyte homeostasis [mutant phenotype: PMID 22072979]
- Foxn1 acts causally upstream of or within nail development [mutant phenotype: PMID 21191399]
- Foxn1 acts causally upstream of or within hair follicle development [mutant phenotype: PMID 21191399]
- Foxn1 acts causally upstream of or within keratinocyte differentiation [direct assay: PMID 11841548]
- Foxn1 acts causally upstream of or within epidermis development [mutant phenotype: PMID 22072979]
- Foxn1 acts causally upstream of or within regulation of gene expression [mutant phenotype: PMID 17683113]
- Foxn1 acts causally upstream of or within thymus development [mutant phenotype: PMID 22072979]
- Foxn1 acts causally upstream of or within regulation of T cell differentiation in thymus [mutant phenotype: PMID 22072979]